# DL-Glycerol 1-phosphate
KEGG compound C03189
Also called: Glycerol 1-phosphate; Glycerol-3-phosphate; rac-Glycerol 1-phosphate; DL-Glyceryl 1-phosphate; DL-Glycerol 3-phosphate

## Properties
  Formula: C3H9O6P
  Exact mass: 172.0137
  Mol weight: 172.07

## Reactions
  Glycerol 1,2-cyclic phosphate + H2O <=> DL-Glycerol 1-phosphate (R02648, EC 3.1.4.42)
  DL-Glycerol 1-phosphate + H2O <=> Glycerol + Orthophosphate (R08658, EC 3.1.3.21)

## Cross-references
  CAS: 57-03-4
  PubChem: 6068
  ChEBI: 14336 16890
  NIKKAJI: J410.557E
